A drug

[Properties]
- Formula: C22H28N6O8S2. HCl
- Exact mass: 604.1177
- Mol weight: 605.09

[Efficacy]
- Antibacterial, Cell wall biosynthesis inhibitor

[Targets]
- penicillin binding protein

[Pathways of the targets]
- Peptidoglycan biosynthesis (ko00550)

[Class]
- Antibacterial
- DG01710  beta-Lactam antibiotic
- DG01714  Cephalosporin skeleton group
- DG01488  Cephem
- DG01776  Third-generation cephalosporin
- DG01804  Oxyimino beta-lactam

Name of this drug: Ceftizoxime alapivoxil hydrochloride (JAN)
KEGG drug D09793

[Classification]
- Anatomical Therapeutic Chemical (ATC) classification > J ANTIINFECTIVES FOR SYSTEMIC USE > J01 ANTIBACTERIALS FOR SYSTEMIC USE > J01D OTHER BETA-LACTAM ANTIBACTERIALS > J01DD Third-generation cephalosporins > J01DD07 Ceftizoxime
- Drug groups > Antibacterial > DG01710  beta-Lactam antibiotic > DG01714  Cephalosporin skeleton group > DG01488  Cephem > DG00576  Ceftizoxime
- Drug groups > Antibacterial > DG01776  Third-generation cephalosporin > DG00576  Ceftizoxime
- Drug groups > Antibacterial > DG01804  Oxyimino beta-lactam > DG00576  Ceftizoxime
- Antimicrobials > Antibacterials > Cell wall biosynthesis inhibitor, beta-lactam > Third-generation cephalosporin
- Prodrugs [br08324.html]

[Comment]
- Active form of prodrug: Ceftizoxime
- ATC code: J01DD07
- Chemical structure group: DG00576
- Product (DG00576): D00923<JP>

[Cross-references]
- PubChem: 124490533
- LigandBox: D09793
